Oprd1: innate immunity interactions
Curated in InnateDB. Organism: Mus musculus.

- GPRASP1 physically associates with Oprd1 (physical association). pull down, PMID 12142540
- GPRASP1 physically associates with Oprd1 (physical association). pull down, PMID 15452121
- SNX1 physically associates with Oprd1 (physical association). pull down, PMID 15452121